MNXR205884: reaction in the MetaNetX namespace

Reaction: alpha-lactose + H2O = D-glucose + alpha-D-galactose
Mass and charge balanced.
Compounds:
- alpha-lactose (MNXM1104434; chebi:36219), C12H22O11, charge 0, SMILES OC[C@H]1O[C@@H](O[C@H]2[C@H](O)[C@@H](O)[C@@H](O)O[C@@H]2CO)[C@H](O)[C@@H](O)[C@H]1O
- H2O (WATER; mnx:WATER), H2O, charge 0, SMILES [H]O[H]
- D-glucose (MNXM1364061; chebi:4167), C6H12O6, charge 0, SMILES OC[C@H]1OC(O)[C@H](O)[C@@H](O)[C@@H]1O
- alpha-D-galactose (MNXM1364486; chebi:28061), C6H12O6, charge 0, SMILES OC[C@H]1O[C@H](O)[C@H](O)[C@@H](O)[C@H]1O

The same reaction in each source database:
- VMH LACZ: Water + Lactose => D-glucose + D-Galactose
- VMH LACZe: Water + Lactose => D-glucose + D-Galactose
- VMH LACZly: Water + Lactose => D-Galactose + D-glucose
